Tuba3a: innate immunity interactions
Curated in InnateDB. Organism: Mus musculus.

- Complex of 291 interactors (physical association; G3bp1 rna, Mug1 rna, Sepsecs rna, Kif24 rna, Rtn3 rna, Tmem210 rna, Bpifb5 rna, Bcas1 rna, Mamld1 rna, 4933411K16Rik rna, Mfge8 rna, Tead3 rna, Cope rna, P4htm rna, Dnttip1 rna, Rab11fip2 rna, Dnajc10 rna, Src rna, Fbxo28 rna, Fstl4 rna, Mrpl15 rna, Zc3h10 rna, Mob3b rna, Mt4 rna, Bdkrb1 rna, Hmox1 rna, 6030452D12Rik rna, Ubr3 rna, Ikbke rna, Ctnna1 rna, Dcaf7 rna, Kndc1 rna, Camk1g rna, Dcaf5 rna, Hira rna, Ranbp2 rna, Kpnb1 rna, Mink1 rna, BC025446 rna, 1700019G17Rik rna, Ddx17 rna, Taar9 rna, Pgf rna, Mapk8ip2 rna, Rps2 rna, Slc25a4 rna, Chid1 rna, Slc25a1 rna, Pycrl rna, Tmprss3 rna, Gm6460 rna, Draxin rna, Tnxb rna, Fus rna, Rangap1 rna, Stk17b rna, Gtpbp6 rna, Fgfr4 rna, Miox rna, 2310061C15Rik rna, Tnrc6c rna, Nlrc5 rna, Epn1 rna, Dlst rna, Neu1 rna, Asb13 rna, Rere rna, Luc7l2 rna, Srsf1 rna, Ccnc rna, Ebf4 rna, Chd4 rna, Mknk2 rna, Hadh rna, Scarf2 rna, 2310036O22Rik rna, Acsf2 rna, Cxcr4 rna, Ddi2 rna, Mtch2 rna, Zfp692 rna, Ifngr2 rna, March6 rna, Rundc3a rna, Snhg3 rna, Kpna2 rna, Sox15 rna, BC005537 rna, Hdac10 rna, Pcsk7 rna, Npm3 rna, Pfkl rna, Gabarap rna, Serpina10 rna, Ddx51 rna, Sdk2 rna, Csnk1g2 rna, Pi4ka rna, Rnf115 rna, Sumo3 rna, Gnpat rna, Masp2 rna, Tbrg4 rna, Vamp2 rna, Sdf2l1 rna, Alg9 rna, Cth rna, Parvg rna, Tssk5 rna, Sh3rf1 rna, Zranb2 rna, Sec24c rna, Recql5 rna, Psmd6 rna, Parl rna, Rsl24d1 rna, Rnf5 rna, Mdn1 rna, Rab4b rna, Rexo1 rna, Thumpd3 rna, Atp13a2 rna, Pou2af1 rna, Timm23 rna, Chd3 rna, Tmbim6 rna, Ifrd2 rna, Srsf5 rna, Gnas rna, Smg5 rna, Hnrnpab rna, Mal rna, Pex19 rna, Srpr rna, Rnf4 rna, Olfr1163 rna, Traf2 rna, Bap1 rna, Aspa rna, Shisa5 rna, Acaca rna, Ddx50 rna, Olfr684 rna, Rbx1 rna, Coq6 rna, Dtnb rna, Eif4g1 rna, Morc2a rna, Opn5 rna, Anapc2 rna, Lrrc33 rna, Rabggtb rna, Pdia6 rna, Tcf3 rna, Glt8d1 rna, Wdr61 rna, Inhbb rna, Adnp2 rna, Ilf3 rna, Ubp1 rna, Ranbp3 rna, R3hdm1 rna, Mcm7 rna, Xrn2 rna, Hiat1 rna, Mcm4 rna, Pa2g4 rna, P2rx4 rna, Dand5 rna, Slc29a1 rna, Elovl1 rna, Ccna2 rna, Rbm38 rna, Dtymk rna, Appbp2 rna, ORF61 rna, Mef2d rna, Mkrn1 rna, Tkt rna, Ddx49 rna, Dgkz rna, Amy1 rna, Nat10 rna, Ankzf1 rna, Cabin1 rna, Ptp4a2 rna, Lactb2 rna, Pml rna, Imp3 rna, Polr2d rna, Bst2 rna, Emd rna, 2010204K13Rik rna, D4Wsu53e rna, Lrrc71 rna, Rcl1 rna, Arhgap23 rna, Ahcy rna, Bhlhe40 rna, Cyb5r1 rna, Bag3 rna, Ivns1abp rna, Lphn1 rna, Ak2 rna, Spcs3 rna, Tug1 rna, Nedd8 rna, B4galt1 rna, Pitpnm2 rna, 2410001C21Rik rna, Actc1 rna, Rasal1 rna, Rnf123 rna, TDPOZ1 rna, 1300001I01Rik rna, Xrcc6bp1 rna, Rer1 rna, Cyb5b rna, Pcnp rna, Stmn1 rna, Nup62 rna, Gna11 rna, Ncapd2 rna, Dpp7 rna, Vipas39 rna, Arfgap1 rna, Cd72 rna, Mll2 rna, Klhdc2 rna, Mll3 rna, Rmnd1 rna, 2810008D09Rik rna, Wdr77 rna, Slc35c2 rna, Tlk2 rna, Pdcd6 rna, Irf3 rna, Rgl2 rna, Rrnad1 rna, Clk1 rna, BC005624 rna, Zcchc17 rna, Fermt3 rna, Dync1li1 rna, Ing4 rna, Ace rna, Mettl22 rna, Tef rna, Dnaja3 rna, Pafah1b3 rna, Pdcd11 rna, Atp2a1 rna, Sall1 rna, Ctsa rna, Atg4d rna, Rbm6 rna, Slc25a12 rna, Psmb7 rna, Dctn2 rna, Ino80 rna, Chtop rna, Fbxl3 rna, Bmi1 rna, Csnk1d rna, Arl1 rna, Clcn4-2 rna, Tuba3a rna, Oxct1 rna, Trim25 rna, Tbc1d23 rna, Pnp rna, Mbtd1 rna, Trim11 rna, Akt3 rna, Kif1c rna, Prpsap1 rna, Smap2 rna, Larp1 rna, Olfr456 rna, Supt4h1 rna, Spata2 rna, Uhrf1bp1l rna, Sae1 rna). rna immunoprecipitation, B cell, spleen, PMID 23553835